One subsystem of Konduru2020 - Genome-scale metabolic reconstruction and in silico analysis of rice leaf blight pathogen, Xanthomonas oryzae (BioModels MODEL1912100001), a genome-scale metabolic model of Xanthomonas oryzae: 9 reactions and 7 genes.

reaction | equation | compartment | EC | gene rule | PMID
UDP-N-acetylglucosamine 1-carboxyvinyltransferase | Phosphoenolpyruvate + UDP-N-acetyl-D-glucosamine → Phosphate + UDP-N-acetyl-3-O-(1-carboxyvinyl)-D-glucosamine | cytosol or cell or cytosol | 2.5.1.7 | XOO1290 | -
UAMAGLGL | ATP + L-Lysine + UDP-N-acetylmuramoyl-L-alanyl-D-glutamate → ADP + H+ + Phosphate + UDP-N-acetylmuramoyl-L-alanyl-gamma-D-glutamyl-L-lysine | cytosol or cell or cytosol | 6.3.2.7 | - | -
UCMAGLL | D-Alanyl-D-alanine + ATP + UDP-N-acetylmuramoyl-L-alanyl-gamma-D-glutamyl-L-lysine → ADP + H+ + Phosphate + UDP-N-acetylmuramoyl-L-alanyl-gamma-D-glutamyl-L-lysyl-D-alanyl-D-alanine | cytosol or cell or cytosol | 6.3.2.10 | XOO3829 | -
Phospho-N-acetylmuramoyl-pentapeptide-transferase (gamma-glutamate) | UDP-N-acetylmuramoyl-L-alanyl-gamma-D-glutamyl-L-lysyl-D-alanyl-D-alanine + Undecaprenyl phosphate ⇌ Undecaprenyl-diphospho-N-acetylmuramoyl-L-alanyl-gamma-D-glutamyl-L-lysyl-D-alanyl-D-alanine + UMP | cytosol or cell or cytosol | 2.7.8.13 | XOO3828 | -
UDPMPBAT | Undecaprenyl-diphospho-N-acetylmuramoyl-L-alanyl-gamma-D-glutamyl-L-lysyl-D-alanyl-D-alanine + UDP-N-acetyl-D-glucosamine ⇌ H+ + Undecaprenyl-diphospho-N-acetylmuramoyl-(N-acetylglucosamine)-L-alanyl-gamma-D-glutamyl-L-lysyl-D-alanyl-D-alanine + UDP | cytosol or cell or cytosol | 2.4.1.227 | XOO3826 | -
Phospho-N-acetylmuramoyl-pentapeptide-transferase (meso-2,6-diaminopimelate) | Undecaprenyl phosphate + UDP-N-acetylmuramoyl-L-alanyl-D-glutamyl-meso-2,6-diaminopimeloyl-D-alanyl-D-alanine ⇌ Undecaprenyl-diphospho-N-acetylmuramoyl-L-alanyl-D-glutamyl-meso-2,6-diaminopimeloyl-D-alanyl-D-alanine + UMP | cytosol or cell or cytosol | 2.7.8.13 | XOO3828 | -
UDP-N-acetylglucosamine-N-acetylmuramyl-(pentapeptide)pyrophosphoryl-undecaprenol N-acetylglucosamine transferase | UDP-N-acetyl-D-glucosamine + Undecaprenyl-diphospho-N-acetylmuramoyl-L-alanyl-D-glutamyl-meso-2,6-diaminopimeloyl-D-alanyl-D-alanine → H+ + Undecaprenyl-diphospho-N-acetylmuramoyl-(N-acetylglucosamine)-L-ala-D-glu-meso-2,6-diaminopimeloyl-D-ala-D-ala + UDP | cytosol or cell or cytosol | 2.4.1.227 | XOO3826 | -
DCPDP | H2O + Undecaprenyl diphosphate → H+ + Phosphate + Undecaprenyl phosphate | cytosol or cell or cytosol | 3.6.1.27 | XOO4489 | -
PPGTP | 2 H2O + two disacharide linked murein units, pentapeptide crosslinked tetrapeptide (A2pm->D-ala) (middle of chain) → 2 D-Alanine + Undecaprenyl-diphospho-N-acetylmuramoyl-(N-acetylglucosamine)-L-alanyl-gamma-D-glutamyl-L-lysyl-D-alanyl-D-alanine | cytosol or cell or cytosol | 3.4.16.4 | XOO3956 or XOO3523 | -

Subsystem: Peptidoglycan biosynthesis